2,4,6-trinitrotoluene degradation

24 reactions in ModelSEED biochemistry, ordered through shared intermediates.

1. RXN-9741.c (rxn25800): 2 H+ + Trinitrotoluene => H2O + 2-NO-4,6-dinitrotoluene
2. RXN-9742.c (rxn25801): 2 H+ + 2-NO-4,6-dinitrotoluene <=> 2-Hydroxylamino-4,6-dinitrotoluene
3. RXN-9743.c (rxn25802): 2-Hydroxylamino-4,6-dinitrotoluene + UDP-GLUCOSE => UDP + H+ + 2-HADNT O-glucoside
4. RXN-9746.c (rxn25805): 2 H+ + Trinitrotoluene => H2O + 4-NO-2,6-dinitrotoluene
5. RXN-9747.c (rxn25806): 2 H+ + 4-NO-2,6-dinitrotoluene <=> 4-Hydroxylamino-2,6-dinitrotoluene
6. RXN-9748.c (rxn25807): 4-Hydroxylamino-2,6-dinitrotoluene + UDP-GLUCOSE => UDP + H+ + 4-HADNT O-glucoside
7. 2,4,6-trinitrotoluene 4-nitroreductase (rxn43943): Trinitrotoluene + Donor-H2 <=> H2O + Acceptor + 4-NO-2,6-dinitrotoluene
8. 4-nitroso-2,6-dinitrotoluene nitrosoreductase (rxn48355): 4-NO-2,6-dinitrotoluene + Donor-H2 <=> 4-Hydroxylamino-2,6-dinitrotoluene + Acceptor
9. RXN-9749.c (rxn25808): 4-Hydroxylamino-2,6-dinitrotoluene + UDP-GLUCOSE => UDP + H+ + 4-HADNT C-glucoside. dG'0 -14.6 +/- 0.5 kcal/mol (eQuilibrator)
10. 2,4,6-trinitrotoluene 2-nitroreductase (rxn47119): Trinitrotoluene + Donor-H2 <=> H2O + Acceptor + 2-NO-4,6-dinitrotoluene
11. RXN-9744.c (rxn25803): 2 H+ + 2-Hydroxylamino-4,6-dinitrotoluene => H2O + 2-Amino-4,6-dinitrotoluene
12. RXN-9745.c (rxn25804): 2-Amino-4,6-dinitrotoluene + UDP-GLUCOSE => UDP + H+ + 2-ADNT glucoside
13. RXN-9750.c (rxn25809): 2 H+ + 4-Hydroxylamino-2,6-dinitrotoluene => H2O + 4-Amino-2,6-dinitrotoluene
14. RXN-9751.c (rxn25810): 4-Amino-2,6-dinitrotoluene + UDP-GLUCOSE => UDP + H+ + 4-ADNT glucoside
15. RXN-9752.c (rxn25812): 2-Hydroxylamino-4,6-dinitrotoluene + UDP-GLUCOSE => UDP + H+ + 2-HADNT C-glucoside. dG'0 -14.6 +/- 0.5 kcal/mol (eQuilibrator)
16. RXN-9751.c.metaexp.CPD-12575 (rxn37430): UDP-glucose + 4-Amino-2,6-dinitrotoluene => UDP + H+ + 4-ADNT glucoside
17. 2-hydroxylamino-4,6-dinitrotoluene 2-O-glucosyltransferase (rxn41146): UDP-glucose + 2-Hydroxylamino-4,6-dinitrotoluene => UDP + H+ + 2-HADNT O-glucoside
18. 4-hydroxylamino-2,6-dinitrotoluene hydroxylaminoreductase (rxn42749): H+ + 4-Hydroxylamino-2,6-dinitrotoluene + Donor-H2 <=> H2O + 4-Amino-2,6-dinitrotoluene + Acceptor. EC 1.7.99.-
19. 2-hydroxylamino-4,6-dinitrotoluene dehydrogenase (rxn43749): 2-Hydroxylamino-4,6-dinitrotoluene + Acceptor <=> 2-NO-4,6-dinitrotoluene + Donor-H2
20. 4-hydroxylamino-2,6-dinitrotoluene 3-C-glucosyltransferase (rxn44944): UDP-glucose + 4-Hydroxylamino-2,6-dinitrotoluene => UDP + H+ + 4-HADNT C-glucoside. dG'0 -14.0 +/- 0.7 kcal/mol (eQuilibrator)
21. 2-hydroxylamino-4,6-dinitrotoluene 3-C-glucosyltransferase (rxn45942): UDP-glucose + 2-Hydroxylamino-4,6-dinitrotoluene => UDP + H+ + 2-HADNT C-glucoside. dG'0 -14.0 +/- 0.7 kcal/mol (eQuilibrator)
22. 2-amino-4,6-dinitrotoluene 2-N-glucosyltransferase (rxn46425): UDP-glucose + 2-Amino-4,6-dinitrotoluene => UDP + H+ + 2-ADNT glucoside
23. 4-hydroxylamino-2,6-dinitrotoluene 4-O-glucosyltransferase (rxn46583): UDP-glucose + 4-Hydroxylamino-2,6-dinitrotoluene => UDP + H+ + 4-HADNT O-glucoside
24. 2-hydroxylamino-4,6-dinitrotoluene hydroxylaminoreductase (rxn47525): H+ + 2-Hydroxylamino-4,6-dinitrotoluene + Donor-H2 <=> H2O + 2-Amino-4,6-dinitrotoluene + Acceptor

Classes: Nitrotoluene Degradation; Nitroaromatic Compound Degradation; Aromatic Compound Degradation; Degradation/Utilization/Assimilation